PLD6 (Mitochondrial cardiolipin hydrolase, Q8N2A8), Homo sapiens

Lipid metabolism enzyme curated in SwissLipids (SLP:000001047). Curated reactions: 1.

- a cardiolipin + H2O => 1,2-diacyl-sn-glycero-3-phospho-(1'-sn-glycerol) + a 1,2-diacyl-sn-glycero-3-phosphate + H+ [RHEA:44885]